Automatic matches of the figure's words to Homo sapiens gene names (unchecked): TLR7, MYD88, IRAK4, TRAF6, IRF5, TNF, IL6
Automatic matches of the figure's words to Mus musculus gene names (unchecked): Tlr7, Myd88, Irak4, Traf6, Irf5, Tnf, Il1, Il6

Caption: A proposed model of IRAK4 regulation of TLR7/8 signaling pathway in human monocytes is shown. Ligation of endosomal TLR7 and/or TLR8 by R848 leads to cytoplasmic assembly of the myddosome and autophosphorylation of IRAK4. Inflammatory cytokine production is induced by a signaling cascade including TAK1 and IKKβ that results in phosphorylation, nuclear translocation, and transcription mediated by IRF5 (right). At the same time, an as yet unidentified signaling cascade (left, dashed line) that requires IRAK4 scaffolding activity but not IRAK4 kinase activity but is independent of TAK1 and IKKβ, induces translocation of NFκB to the nucleus. Binding of both NFκB and IRF5 to the promoters of inflammatory cytokines is required for transcription.
Paper: IRAK4 kinase activity controls Toll-like receptor–induced inflammation through the transcription factor IRF5 in primary human monocytes. Leah Cushing, et al. J Biol Chem. 2017 Nov 10;292(45):18689-18698. PMC5682975, F5
Pathway figure: Proposed model of IRAK4 regulation of TLR7/8 signaling pathway in human monocytes is shown
